Glycerophospholipid metabolism in Komagataella phaffii GS115
Subsystem of OptFlux repository model iLC915, a genome-scale metabolic model of Komagataella phaffii GS115. It holds 43 reactions and 23 genes.

1. sn-Glycerol-3-phosphate:NAD+ 2-oxidoreductase (r75)
   NADH_C21H29N7O14P2 + Glycerone phosphate_C3H7O6P + H+_H => NAD+_C21H28N7O14P2 + sn-Glycerol 3-phosphate_C3H9O6P  (cytoplasm)
   Genes: PAS_chr2-2_0111

2. CDP-diacylglycerol:sn-glycerol-3-phosphate 3-phosphatidyltransferase (r665)
   CDP-diacylglycerol_C14H19N3O15P2R2 + sn-Glycerol 3-phosphate_C3H9O6P => CMP_C9H14N3O8P + Phosphatidylglycerophosphate_C8H14O13P2R2  (cytoplasm)
   Genes: PAS_chr1-3_0238

3. CDP-diacylglycerol:L-serine 3-phosphatidyltransferase (r667)
   CDP-diacylglycerol_C14H19N3O15P2R2 + L-Serine_C3H7NO3 <=> CMP_C9H14N3O8P + Phosphatidylserine_C8H12NO10PR2  (cytoplasm)
   Genes: PAS_chr1-1_0420

4. Phsophatidyl-L-serine carboxy-lyase (r866)
   Phosphatidylserine_C8H12NO10PR2 => CO2_CO2 + Phosphatidylethanolamine_C7H12NO8PR2  (cytoplasm)
   Genes: PAS_chr1-4_0019

5. Phosphatidylethanolamine ethanolaminephosphohydrolase (r745)
   H2O_H2O + Phosphatidylethanolamine_C7H12NO8PR2 => Ethanolamine phosphate_C2H8NO4P + 1,2-Diacyl-sn-glycerol_C5H6O5R2  (cytoplasm)
   Genes: PAS_chr4_0700

6. CTP:ethanolamine-phosphate cytidylyltransferase (r632)
   Ethanolamine phosphate_C2H8NO4P + CTP_C9H16N3O14P3 => Diphosphate_P2H4O7 + CDP-ethanolamine_C11H20N4O11P2  (cytoplasm)
   Genes: PAS_chr4_0408

7. CTP:phosphatidate cytidyltransferase (r637)
   1,2-Diacyl-sn-glycerol 3-phosphate_C5H7O8PR2 + CTP_C9H16N3O14P3 <=> CDP-diacylglycerol_C14H19N3O15P2R2 + Diphosphate_P2H4O7  (cytoplasm)
   Genes: PAS_chr2-2_0044

8. CDP-diacylglycerol:phosphatidylglycerol 3-phosphatidyltransferase (r658)
   CDP-diacylglycerol_C14H19N3O15P2R2 + Phosphatidylglycerol_C8H13O10PR2 => CMP_C9H14N3O8P + Cardiolipin_C13H18O17P2R4  (cytoplasm)
   Genes: PAS_chr3_0570

9. cardiolipin acylhydrolase (r673)
   H2O_H2O + Cardiolipin_C13H18O17P2R4 => 0.3415 (9Z)-Octadecenoic acid_C18H34O2 + 0.293 (9Z,12Z)-Octadecadienoic acid_C18H32O2 + 0.0305 Octadecanoic acid_C18H36O2 + Monolysocardiolipin_C12H19O16P2R3 + 0.1265 (9Z,12Z,15Z)-Octadecatrienoic acid_C18H30O2 + 0.167 Hexadecanoic acid_C16H32O2  (cytoplasm)
   Genes: PAS_chr2-1_0786

10. monolysocardiolipin acyltransferase (r331)
   0.3415 (9Z)-Octadecenoyl-CoA_C39H68N7O17P3S + 0.293 (9Z,12Z)-Octadecadienoyl-CoA_C39H66N7O17P3S + Monolysocardiolipin_C12H19O16P2R3 + 0.0305 Stearoyl-CoA_C39H70N7O17P3S + 0.1265 (9Z,12Z,15Z)-Octadecatrienoyl-CoA_C39H64N7O17P3S + 0.167 Palmitoyl-CoA_C37H66N7O17P3S => Cardiolipin_C13H18O17P2R4 + CoA_C21H36N7O16P3S  (cytoplasm)
   Genes: PAS_chr3_0845

11. acyl-CoA:1-acyl-sn-glycero-3-phosphoglycerol O-acyltransferase (r330)
   0.3415 (9Z)-Octadecenoyl-CoA_C39H68N7O17P3S + 0.293 (9Z,12Z)-Octadecadienoyl-CoA_C39H66N7O17P3S + 1-Acyl-sn-glycero-3-phosphoglycerol_C7H14O9PR + 0.0305 Stearoyl-CoA_C39H70N7O17P3S + 0.1265 (9Z,12Z,15Z)-Octadecatrienoyl-CoA_C39H64N7O17P3S + 0.167 Palmitoyl-CoA_C37H66N7O17P3S <=> Phosphatidylglycerol_C8H13O10PR2 + CoA_C21H36N7O16P3S  (cytoplasm)

12. Phosphatidylglycerol cholinephosphohydrolase (r744)
   H2O_H2O + Phosphatidylglycerol_C8H13O10PR2 => 1,2-Diacyl-sn-glycerol_C5H6O5R2 + sn-Glycerol 3-phosphate_C3H9O6P  (cytoplasm)
   Genes: PAS_chr4_0700

13. 1-acyl-sn-glycero-3-phosphoglycerol O-acyltransferase (r1179)
   sn-Glycerol 3-phosphate_C3H9O6P + 1-Acyl-sn-glycerol 3-phosphate_C4H8O7PR => 1-Acyl-sn-glycero-3-phosphoglycerol_C7H14O9PR + Orthophosphate_H3PO4  (cytoplasm)

14. 1-Phosphatidyl-D-myo-inositol inositolphosphohydrolase (r746)
   1-Phosphatidyl-D-myo-inositol_C11H17O13PR2 + H2O_H2O <=> 1,2-Diacyl-sn-glycerol_C5H6O5R2 + Inositol 1-phosphate_C6H13O9P  (cytoplasm)
   Genes: PAS_chr4_0700

15. CDP-choline:1,2-diacyl-sn-glycerol cholinephosphotransferase (r662)
   1,2-Diacyl-sn-glycerol_C5H6O5R2 + CDP-choline_C14H26N4O11P2 => CMP_C9H14N3O8P + Phosphatidylcholine_C10H18NO8PR2  (cytoplasm)

16. Phosphatidylcholine cholinephosphohydrolase (r743)
   H2O_H2O + Phosphatidylcholine_C10H18NO8PR2 => 1,2-Diacyl-sn-glycerol_C5H6O5R2 + Choline phosphate_C5H15NO4P  (cytoplasm)
   Genes: PAS_chr4_0700

17. CDPethanolamine:1,2-diacylglycerol ethanolaminephosphotransferase (r659)
   1,2-Diacyl-sn-glycerol_C5H6O5R2 + CDP-ethanolamine_C11H20N4O11P2 => CMP_C9H14N3O8P + Phosphatidylethanolamine_C7H12NO8PR2  (cytoplasm)
   Genes: PAS_chr2-2_0357

18. Phosphatidylethanolamine phosphatidohydrolase (r748)
   H2O_H2O + Phosphatidylethanolamine_C7H12NO8PR2 => 1,2-Diacyl-sn-glycerol 3-phosphate_C5H7O8PR2 + Ethanolamine_C2H7NO  (cytoplasm)
   Genes: PAS_chr3_0646

19. ATP:ethanolamine O-phosphotransferase (r586)
   Ethanolamine_C2H7NO + ATP_C10H16N5O13P3 => Ethanolamine phosphate_C2H8NO4P + ADP_C10H15N5O10P2  (cytoplasm)
   Genes: PAS_chr1-4_0390

20. 1,2-Diacyl-sn-glycerol 3-phosphate phosphohydrolase (r719)
   1,2-Diacyl-sn-glycerol 3-phosphate_C5H7O8PR2 + H2O_H2O => 1,2-Diacyl-sn-glycerol_C5H6O5R2 + Orthophosphate_H3PO4  (cytoplasm)

21. S-adenosyl-L-methionine:1,2-diacyl-sn-glycerol 3-amino-3-carboxypropyltransferase (r1180)
   1,2-Diacyl-sn-glycerol_C5H6O5R2 + S-Adenosyl-L-methionine_C15H22N6O5S => 5'-Methylthioadenosine_C11H15N5O3S + Diacylglycerylhomoserine_C9H13NO7R2  (cytoplasm)
   Genes: PAS_chr2-2_0286

22. Phosphatidylethanolamine 2-acylhydrolase (r683)
   H2O_H2O + Phosphatidylethanolamine_C7H12NO8PR2 => 0.3415 (9Z)-Octadecenoic acid_C18H34O2 + 1-Acyl-sn-glycero-3-phosphoethanolamine_C6H13NO7PR + 0.293 (9Z,12Z)-Octadecadienoic acid_C18H32O2 + 0.0305 Octadecanoic acid_C18H36O2 + 0.1265 (9Z,12Z,15Z)-Octadecatrienoic acid_C18H30O2 + 0.167 Hexadecanoic acid_C16H32O2  (cytoplasm)
   Genes: PAS_chr4_0153

23. Acyl-CoA:1-acyl-sn-glycero-3-phosphoethanolamine O-acyltransferase (r363)
   1-Acyl-sn-glycero-3-phosphoethanolamine_C6H13NO7PR + 0.3415 (9Z)-Octadecenoyl-CoA_C39H68N7O17P3S + 0.293 (9Z,12Z)-Octadecadienoyl-CoA_C39H66N7O17P3S + 0.0305 Stearoyl-CoA_C39H70N7O17P3S + 0.1265 (9Z,12Z,15Z)-Octadecatrienoyl-CoA_C39H64N7O17P3S + 0.167 Palmitoyl-CoA_C37H66N7O17P3S => CoA_C21H36N7O16P3S + Phosphatidylethanolamine_C7H12NO8PR2  (cytoplasm)
   Genes: PAS_chr3_0271

24. S-Adenosyl-L-methionine:phosphatidylethanolamine N-methyltransferase (r292)
   S-Adenosyl-L-methionine_C15H22N6O5S + Phosphatidylethanolamine_C7H12NO8PR2 => Phosphatidyl-N-methylethanolamine_C8H14NO8PR2 + S-Adenosyl-L-homocysteine_C14H20N6O5S  (cytoplasm)
   Genes: PAS_chr1-4_0093

25. S-Adenosyl-L-methionine:phosphatidylethanolamine N-methyltransferase (r302)
   S-Adenosyl-L-methionine_C15H22N6O5S + Phosphatidyl-N-methylethanolamine_C8H14NO8PR2 => Phosphatidyl-N-dimethylethanolamine_C9H16NO8PR2 + S-Adenosyl-L-homocysteine_C14H20N6O5S  (cytoplasm)
   Genes: PAS_chr1-4_0093

26. S-Adenosyl-L-methionine:phosphatidyl-N-methylethanolamine N-methyltransferase (r301)
   Phosphatidyl-N-dimethylethanolamine_C9H16NO8PR2 + S-Adenosyl-L-methionine_C15H22N6O5S => S-Adenosyl-L-homocysteine_C14H20N6O5S + Phosphatidylcholine_C10H18NO8PR2  (cytoplasm)
   Genes: PAS_chr1-4_0093

27. Phosphatidylcholine phosphatidohydrolase (r747)
   H2O_H2O + Phosphatidylcholine_C10H18NO8PR2 => 1,2-Diacyl-sn-glycerol 3-phosphate_C5H7O8PR2 + Choline_C5H14NO  (cytoplasm)
   Genes: PAS_chr3_0646

28. ATP:choline phosphotransferase (r572)
   Choline_C5H14NO + ATP_C10H16N5O13P3 => ADP_C10H15N5O10P2 + Choline phosphate_C5H15NO4P  (cytoplasm)
   Genes: PAS_chr1-4_0390

29. CTP:choline-phosphate cytidylyltransferase (r633)
   CTP_C9H16N3O14P3 + Choline phosphate_C5H15NO4P => Diphosphate_P2H4O7 + CDP-choline_C14H26N4O11P2  (cytoplasm)
   Genes: PAS_chr2-2_0401

30. 1-Acyl-sn-glycero-3-phosphocholine acylhydrolase (r685)
   H2O_H2O + Phosphatidylcholine_C10H18NO8PR2 => 0.3415 (9Z)-Octadecenoic acid_C18H34O2 + 1-Acyl-sn-glycero-3-phosphocholine_C9H20NO7PR + 0.293 (9Z,12Z)-Octadecadienoic acid_C18H32O2 + 0.0305 Octadecanoic acid_C18H36O2 + 0.1265 (9Z,12Z,15Z)-Octadecatrienoic acid_C18H30O2 + 0.167 Hexadecanoic acid_C16H32O2  (cytoplasm)
   Genes: PAS_chr4_0153

31. Acyl-CoA:1-acyl-sn-glycero-3-phosphocholine O-acyltransferase (r362)
   0.3415 (9Z)-Octadecenoyl-CoA_C39H68N7O17P3S + 0.293 (9Z,12Z)-Octadecadienoyl-CoA_C39H66N7O17P3S + 1-Acyl-sn-glycero-3-phosphocholine_C9H20NO7PR + 0.0305 Stearoyl-CoA_C39H70N7O17P3S + 0.1265 (9Z,12Z,15Z)-Octadecatrienoyl-CoA_C39H64N7O17P3S + 0.167 Palmitoyl-CoA_C37H66N7O17P3S => CoA_C21H36N7O16P3S + Phosphatidylcholine_C10H18NO8PR2  (cytoplasm)
   Genes: PAS_chr3_0271

32. 1-Acyl-sn-glycero-3-phosphocholine acylhydrolase (r684)
   H2O_H2O + 1-Acyl-sn-glycero-3-phosphocholine_C9H20NO7PR => 0.3415 (9Z)-Octadecenoic acid_C18H34O2 + sn-glycero-3-Phosphocholine_C8H21NO6P + 0.293 (9Z,12Z)-Octadecadienoic acid_C18H32O2 + 0.0305 Octadecanoic acid_C18H36O2 + 0.1265 (9Z,12Z,15Z)-Octadecatrienoic acid_C18H30O2 + 0.167 Hexadecanoic acid_C16H32O2  (cytoplasm)

33. sn-Glycero-3-phosphocholine glycerophosphohydrolase (r750)
   sn-glycero-3-Phosphocholine_C8H21NO6P + H2O_H2O => Choline_C5H14NO + sn-Glycerol 3-phosphate_C3H9O6P  (cytoplasm)
   Genes: PAS_chr3_0305

34. 1-Acyl-sn-glycero-3-phosphoethanolamine aldehydohydrolase (r686)
   1-Acyl-sn-glycero-3-phosphoethanolamine_C6H13NO7PR + H2O_H2O => sn-glycero-3-Phosphoethanolamine_C5H14NO6P + 0.3415 (9Z)-Octadecenoic acid_C18H34O2 + 0.293 (9Z,12Z)-Octadecadienoic acid_C18H32O2 + 0.0305 Octadecanoic acid_C18H36O2 + 0.1265 (9Z,12Z,15Z)-Octadecatrienoic acid_C18H30O2 + 0.167 Hexadecanoic acid_C16H32O2  (cytoplasm)
   Genes: PAS_chr4_0153

35. sn-Glycero-3-phosphoethanolamine glycerophosphohydrolase (r751)
   sn-glycero-3-Phosphoethanolamine_C5H14NO6P + H2O_H2O => sn-Glycerol 3-phosphate_C3H9O6P + Ethanolamine_C2H7NO  (cytoplasm)
   Genes: PAS_chr3_0305

36. Phosphatidylglycerophosphate phosphohydrolase (r713)
   H2O_H2O + Phosphatidylglycerophosphate_C8H14O13P2R2 => Phosphatidylglycerol_C8H13O10PR2 + Orthophosphate_H3PO4  (cytoplasm)

37. Acyl-CoA:glycerone-phosphate O-acyltransferase (r399)
   0.3415 (9Z)-Octadecenoyl-CoA_C39H68N7O17P3S + 0.293 (9Z,12Z)-Octadecadienoyl-CoA_C39H66N7O17P3S + Glycerone phosphate_C3H7O6P + 0.0305 Stearoyl-CoA_C39H70N7O17P3S + 0.1265 (9Z,12Z,15Z)-Octadecatrienoyl-CoA_C39H64N7O17P3S + 0.167 Palmitoyl-CoA_C37H66N7O17P3S => Acylglycerone phosphate_C4H6O7PR + CoA_C21H36N7O16P3S  (cytoplasm)
   Genes: PAS_chr1-3_0081 or PAS_chr3_0073

38. 1-acylglycerone phosphate reductase (r24)
   Acylglycerone phosphate_C4H6O7PR + NADPH_C21H30N7O17P3 + H+_H => NADP+_C21H29N7O17P3 + 1-Acyl-sn-glycerol 3-phosphate_C4H8O7PR  (cytoplasm)

39. Phsophatidyl-L-serine carboxy-lyase (r869)
   Phosphatidylserine_C8H12NO10PR2 => Phosphatidylethanolamine_C7H12NO8PR2 + CO2_CO2  (mitochondria)
   Genes: PAS_chr1-4_0019

40. Phsophatidyl-L-serine carboxy-lyase (r867)
   Phosphatidylserine_C8H12NO10PR2 => CO2_CO2 + Phosphatidylethanolamine_C7H12NO8PR2  (Golgi apparatus)
   Genes: PAS_chr3_1127

41. Phsophatidyl-L-serine carboxy-lyase (r868)
   Phosphatidylserine_C8H12NO10PR2 => Phosphatidylethanolamine_C7H12NO8PR2 + CO2_CO2  (vacuole)
   Genes: PAS_chr3_1127

42. sn-Glycerol-3-phosphate:NAD+ 2-oxidoreductase (r76)
   H+_H + Glycerone phosphate_C3H7O6P + NADH_C21H29N7O14P2 => NAD+_C21H28N7O14P2 + sn-Glycerol 3-phosphate_C3H9O6P  (mitochondria)
   Genes: PAS_chr2-2_0111

43. sn-Glycerol-3-phosphate:(acceptor) 2-oxidoreductase (r93)
   FAD_C27H33N9O15P2 + sn-Glycerol 3-phosphate_C3H9O6P => FADH2_C27H35N9O15P2 + Glycerone phosphate_C3H7O6P  (mitochondria)
   Genes: PAS_chr3_0579